TOR1AIP1 (Homo sapiens): relations recorded in PhosphoSitePlus

TOR1AIP1 has its phosphorylation controlled by CDK2 [PMID 18669648, 18691976, 18847512, 19651622, 20044836, 20058876 and 31 more].